Organism: Proteus mirabilis (strain HI4320)

Sub-pathway: 3-deoxy-D-manno-octulosonate from D-ribulose 5-phosphate
Step 2 of 3: 2-dehydro-3-deoxyphosphooctonate aldolase, gene kdsA (PMI1090), UniProt B4EVS0, EC 2.5.1.55
  D-arabinose 5-phosphate + phosphoenolpyruvate + H2O = 3-deoxy-alpha-D-manno-2-octulosonate-8-phosphate + phosphate [RHEA:14053]
  Location: Cytoplasm
  Evidence for the pathway: by sequence model

Pathway: 3-deoxy-D-manno-octulosonate biosynthesis (carbohydrate biosynthesis) in Proteus mirabilis (strain HI4320).
